Text mining of the figure suggests these Homo sapiens genes: HGF, FGFR2, SMO, PTCH1, PDK1, RAF1, MTOR, KMT2C, EZH2, KMT2A

Caption: Signalling pathway and targeted therapy in gastric cancer. Percentages signify the overall molecular characteristics in the disease: FGFR2 amplification (9 %), VEGF/VEGFR overexpression (36–40 %), EGFR amplification and overexpression (27–44 %), HER2 amplification and overexpression (7–34 %), c-MET amplification (10–15 %), kRAS mutation (2–20 %), Raf mutation (0–3 %), PI3K mutation (4–36 %), phospho-Akt expression (29–86 %), phospho-mTOR expression (60–88 %), PTCH1 overexpression (16%), SMO overexpression (12%), and HER3 mutations (10%, not shown). *No clinical trials of these agents have yet been reported in gastric cancer. ‡No known numbers or percentages for these genes and pathways. Abbreviations: EGFR epidermal growth factor receptor, FGFR fibroblast growth factor receptor, GLI glioma-associated oncogene family zinc finger 1, HDAC histone deacetylase, HER human epidermal growth factor receptor, HGF hepatocyte growth factor, Hh Hedgehog, IGFR insulin-like growth factor receptor, MMP matrix metalloproteinase, mTOR mammalian target of rapamycin, PDGFR platelet-derived growth factor receptor, Ptch-1 protein patched homolog 1, Smo smoothened, VEGF vascular endothelial growth factor, VEGFR vascular endothelial growth factor receptor (reproduced with permission from Wadhwa, R. et al. Nat. Rev. Clin. Oncol. 10, 643–655 (2013) [])
Paper: Gastric biomarkers: a global review. Nick Baniak, et al. World J Surg Oncol. 2016;14:212. PMC4982433, F3
Pathway figure: Signalling pathway and targeted therapy in gastric cancer
